# cysteine hydrogen-sulfide-lyase (adding HCN)
KEGG reaction R02846

## Equation
Cysteine + Cyanide ion <=> Hydrogen sulfide + 3-Cyano-L-alanine

## Compounds
  Cyanide ion (C00177, CN)
  Hydrogen sulfide (C00283, H2S)
  Cysteine (C00736, C3H7NO2S)
  3-Cyano-L-alanine (C02512, C4H6N2O2)

## Substrate-product pairs
  Cysteine / 3-Cyano-L-alanine (RC00793)
  Cyanide ion / 3-Cyano-L-alanine (RC02874)

## Enzymes
  L-3-cyanoalanine synthase (EC 4.4.1.9)

## Orthologs
  L-3-cyanoalanine synthase/ cysteine synthase (ATCYSC1, K13034): Arabidopsis CYSC1
